Organism: Mus musculus

Ligands in cell-cell communication lists:
- Glutathione: listed by MEBOCOST; metabolite transporter; PMID 39442522

Receptor: Slc13a3
Protein name: Na(+)/dicarboxylate cotransporter 3